A biochemical reaction

## Equation
Dolichyl phosphate D-mannose + Peptide tryptophan <=> Dolichyl phosphate + 2-C-(Alpha-D-mannosyl)-L-tryptophyl-[protein]

Name of this reaction: dolichyl beta-D-mannosyl-phosphate:L-tryptophyl-[protein] 2-C-D-mannosyltransferase (configuration-inverting)
KEGG reaction R13679

## Enzymes
tryptophan C-mannosyltransferase (EC 2.4.1.401)
